Reaction: PMF [side 1] + D-gulopyranose [side 1] = PMF [side 2] + D-gulopyranose [side 2]
Mass and charge balanced. Transport between compartments.
Compounds:
- PMF (MNXM01; mnx:PMF), H, charge 1, SMILES [H+]
- D-gulopyranose (MNXM1108196; chebi:4191), C6H12O6, charge 0, SMILES OC[C@H]1OC(O)[C@H](O)[C@H](O)[C@H]1O

The same reaction in each source database:
- ModelSEED: H+ [outside] + D-Gulose [outside] = H+ [inside] + D-Gulose [inside]

Names: TRANS-RXNAVI-26524.ce.brachyexp.GULOSE_GULOSE

Source identifiers: ModelSEED rxn29643
MetaNetX MNXR178928
